Curated chemical-gene interactions, Comparative Toxicogenomics Database
Organism: Homo sapiens

The compound results in increased expression of mRNA:
- CES1, FCGR2B, NQO1, PIR, TRIM16 (PMID 19524605)
- IFNG, IL17A, IL2, IL4, TNF (PMID 27783946)
- CXCL8, IL1A (PMID 12781210)
- AKR1C2 (PMID 25724174)
- GCLM (PMID 22609641)
- IL1B (PMID 15140218)

The compound results in decreased expression of mRNA:
- AQP3 (PMID 15140218)

The compound results in increased expression of protein:
- CXCL8 (PMID 22609641)

The compound results in increased secretion of protein:
- CXCL8 (PMID 12781210)

Interactions in context:
- Betamethasone inhibits the reaction [the compound results in increased expression of CXCL8 mRNA] (PMID 20090409)
- Tacrolimus inhibits the reaction [the compound results in increased expression of CXCL8 mRNA] (PMID 20090409)
- [the compound results in increased susceptibility to [Ionomycin co-treated with Tetradecanoylphorbol Acetate]] which results in increased expression of IL17A protein (PMID 27783946)
- [cholan-2,3,24-tryl-2,3,24-trisulfate binds to and results in increased activity of NR1I2 protein] which results in decreased susceptibility to the compound (PMID 21599020)
- [Rifaximin binds to and results in increased activity of NR1I2 protein] which results in decreased susceptibility to the compound (PMID 21599020)

Effects on cell and tissue processes:
- the compound results in decreased cell population proliferation, in Epidermis (PMID 12781210)

Compound: Trinitrobenzenesulfonic Acid (MeSH D014302)
